The Viral Pore-forming Toxin (VPT) Family (TC 1.C.141)

Transporter Classification Database family. Class 1: Channels/Pores; subclass 1.C: Pore-Forming Toxins (Proteins and Peptides).

The Viral Pore-forming Toxin (VPT) Family Many viruses encode pore-forming toxins that affect animals including humans (Chong et al. 2025). Some of these are described in this family.